HTRA3
Organism: Homo sapiens
Identifier: P83110
Protein name: Serine protease HTRA3

Regulation collected from pathway and interaction resources:
1. AR (Androgen receptor) regulates transcription of HTRA3 [HTRIdb; PMID 20610535]
2. Binding partners, no direction known: HTRA3 [HINT, IntAct; PMID 17962403, 26110759, 28642151, 31899476]; XIAP [HINT, IntAct; PMID 28642151, 31260151, 31470122]

Intercellular roles and location: ecm, ecm regulator, extracellular, intracellular, secreted